Organism: Anaeromyxobacter sp. (strain Fw109-5)

Member: Bifunctional protein FolD, gene folD (Anae109_2520), UniProt A7HDC5, EC 1.5.1.5, 3.5.4.9
  (6R)-5,10-methylene-5,6,7,8-tetrahydrofolate + NADP(+) = (6R)-5,10-methenyltetrahydrofolate + NADPH [RHEA:22812]
  (6R)-5,10-methenyltetrahydrofolate + H2O = (6R)-10-formyltetrahydrofolate + H(+) [RHEA:23700]
  Evidence for the pathway: by sequence model
Member: Serine hydroxymethyltransferase, gene glyA (Anae109_2733), UniProt A7HDY8, EC 2.1.2.1
  (6R)-5,10-methylene-5,6,7,8-tetrahydrofolate + glycine + H2O = (6S)-5,6,7,8-tetrahydrofolate + L-serine [RHEA:15481]
  Cofactors: pyridoxal 5'-phosphate
  Location: Cytoplasm
  Evidence for the pathway: by sequence model

Pathway: tetrahydrofolate interconversion (one-carbon metabolism) in Anaeromyxobacter sp. (strain Fw109-5).
